Relations of Homo sapiens RIC1 in Comparative Toxicogenomics Database, through Pathway Commons

RIC1 is affected by (-)-epigallocatechin 3-gallate [PMID 22079256]; FR900359 [PMID 37730182]; Lactic Acid [PMID 30851411]; Resveratrol [PMID 23557933]; aristolochic acid A [PMID 33212167]; benzo[a]pyrene diol epoxide I [PMID 26238291]; caffeine [PMID 35688186]; copper(II) sulfate [PMID 19549813]; crotonaldehyde [PMID 20471460]; hydrogen peroxide [PMID 18951874]; methylmercury chloride [PMID 28001369]; paracetamol [PMID 22230336, 33387578]; potassium chromate [PMID 22079256]; silicon dioxide [PMID 25895662]; trichostatin A [PMID 28542535]; urethane [PMID 28818685].